Pathway: L-proline biosynthesis
Organism: Myxococcus xanthus (strain DK1622)

Class: Amino-acid biosynthesis

Sub-pathway: L-glutamate 5-semialdehyde from L-glutamate
Step 1 of 2: Glutamate 5-kinase, gene proB (MXAN_1357), UniProt Q1DCK9, EC 2.7.2.11
  L-glutamate + ATP = L-glutamyl 5-phosphate + ADP [RHEA:14877]
  Location: Cytoplasm
  Evidence for the pathway: by sequence model
